MNXR159809: reaction in the MetaNetX namespace

Reaction: dodecanoyl-CoA + acetyl-CoA = 3-oxo-myristoyl-coa + CoA
Not balanced or not checked.

The same reaction in each source database:
- BiGG O3CCO: Acetyl-CoA + 2 H+ + Dodecanoyl-CoA = Coenzyme A + 3-oxo-myristoyl-coa
